MNXR132438: reaction in the MetaNetX namespace

Reaction: Oxidized ferredoxin III (MNXM165051) + R-FNR (MNXM165104) = R-FNR-FdIII complex (MNXM168974)
Not balanced or not checked.
Compounds:
- Oxidized ferredoxin III (MNXM165051; sabiorkM:29594)
- R-FNR (MNXM165104; sabiorkM:29597)
- R-FNR-FdIII complex (MNXM168974; sabiorkM:29596)

The same reaction in each source database:
- SABIO-RK 13894: Oxidized ferredoxin III + R-FNR = R-FNR-FdIII complex
